# Nrsn1
Organism: Mus musculus
Protein name: Neurensin-1

Ligands in cell-cell communication lists:
Spink1 (Serine protease inhibitor Kazal-type 1): listed by Baccin 2020, Cain 2020, OmniPath ligrecextra, Skelly 2018; secreted ligand; curators' verdict: not expressed; PMID 1870127
Spink3: listed by LIANA mouse consensus